Caption: Representative image of the synthesis and regulation of asymmetric dimethylarginine (ADMA) and symmetric dimethylarginine (SDMA) in sepsis. Protein arginine methyl transferases (PRMT) catalyse the methylation of arginine containing protein residues to ADMA and SDMA, which are released upon proteolysis. ADMA and SDMA are transported via the y+ cationic amino acid transporter into and out of the circulation. SDMA is not metabolised in most cell,s whereas ADMA is metabolised by the two isoforms of dimethylarginine dimethylaminohydrolase (DDAH) in a wide range of tissues. ADMA acts intracellularly to inhibit nitric oxide synthase (NOS), SDMA has no action on NOS isoforms. SDMA is cleared by the kidney largely unchanged and in small part through metabolism by AGXT2 (not shown). ADMA is largely metabolised by DDAH to dimethylamine (DMA); a small amount is cleared unchanged through the kidney. In sepsis, the synthesis of ADMA and SDMA may be increased through high protein-turnover in patients in a catabolic state and reduced renal clearance as a consequence of acute kidney injury. Differences in the relative concentrations of these methylarginines reflect their differential metabolism by DDAH isoforms as only ADMA is a DDAH substrate. Note, monomethylarginine (L-NMMA) is considered to have the same synthetic pathway, activity, metabolism and clearance as ADMA but is present in only 10% of the concentration
Paper: Evidence for a protective role for the rs805305 single nucleotide polymorphism of dimethylarginine dimethylaminohydrolase 2 (DDAH2) in septic shock through the regulation of DDAH activity. Simon Lambden, et al. Crit Care. 2018;22:336. PMC6288902, F1
Pathway figure: Representative image of the synthesis and regulation of asymmetric dimethylarginine (ADMA) and symmetric dimethylarginine (SDMA) in sepsis
